Reactions and enzymes of one metabolic pathway
1. pectin + n H2O = n methanol + pectate
   enzyme: pectinesterase (EC 3.1.1.11) [Arabidopsis thaliana PME10, PME11, PME12, PME13, PME14, PME15, PME16, PME17, PME18, PME19, PME1, PME20]
   note: natural substrates
   ids: KEGG R02362,R06250; MetaCyc RXN-19782; SABIO-RK 2309; BRENDA BR12742
2. D-Lyxose = D-xylulose
   enzyme: D-lyxose ketol-isomerase (EC 5.3.1.15) [Bacillus subtilis subsp. subtilis str. 168 ydaE]; L-ribulose isomerase (EC 5.3.1.B3)
   note: natural substrates
   ids: KEGG R01898; MetaCyc D-LYXOSE-KETOL-ISOMERASE-RXN; BRENDA BR224
3. beta-L-arabinopyranose = L-ribulose
   enzyme: L-rhamnose isomerase (EC 5.3.1.14) [Escherichia coli K-12 rhaA; Bacillus subtilis subsp. subtilis str. 168 rhaA]; L-arabinose isomerase (EC 5.3.1.4) [Escherichia coli K-12 araA; Bacillus subtilis subsp. subtilis str. 168 araA]; xylose isomerase (EC 5.3.1.5) [Escherichia coli K-12 xylA; Arabidopsis thaliana XYLA; Bacillus subtilis subsp. subtilis str. 168 xylA]
   note: natural substrates
   ids: KEGG R01761; MetaCyc ARABISOM-RXN,RXN-22739; SABIO-RK 1860; BRENDA BR235,BS1049,BS379975
4. xylitol + NAD+ = D-xylulose + NADH + H+
   enzyme: L-xylulose reductase (EC 1.1.1.10) [Homo sapiens DCXR; Mus musculus Dcxr]; L-iditol 2-dehydrogenase (EC 1.1.1.14) [Homo sapiens SORD; Mus musculus Sord; Bacillus subtilis subsp. subtilis str. 168 gutB]; D-iditol 2-dehydrogenase (EC 1.1.1.15); D-arabinitol 2-dehydrogenase (EC 1.1.1.250); D-xylulose reductase (EC 1.1.1.9) [Homo sapiens SORD; Mus musculus Sord; Saccharomyces cerevisiae S288C SOR1, SOR2, XYL2; Arabidopsis thaliana SDH; Bacillus subtilis subsp. subtilis str. 168 gutB]; xylitol dehydrogenase (NAD+) (EC 1.1.1.B19)
   note: natural substrates
   ids: KEGG R01896,R05831; MetaCyc D-XYLULOSE-REDUCTASE-RXN,RXN-11825; SABIO-RK 1954,8244; BRENDA BR26053,BR49523
5. xylitol + NADP+ = L-xylulose + NADPH + H+
   enzyme: L-xylulose reductase (EC 1.1.1.10) [Homo sapiens DCXR; Mus musculus Dcxr]; aldose reductase (EC 1.1.1.21) [Homo sapiens AKR1B1; Mus musculus Akr1b7, Akr1b8, Akr1b1; Saccharomyces cerevisiae S288C GRE3];  xylitol dehydrogenase (NADP+) (EC 1.1.1.B64)
   note: natural substrates
   ids: KEGG R01904; MetaCyc L-XYLULOSE-REDUCTASE-RXN; SABIO-RK 1959,8234; BRENDA BR29165,BR52087
6. xylitol + O2 = xylose + H2O2
   enzyme: alditol oxidase (EC 1.1.3.41)
   note: The enzyme also oxidizes D-sorbitol.; natural substrates
   ids: KEGG R07152; MetaCyc 1.1.3.41-RXN; BRENDA BR40520
7. xylitol + NADP+ = D-xylose + NADPH + H+
   enzyme: no enzyme assigned; mannitol 2-dehydrogenase (NADP+) (EC 1.1.1.138); prostaglandin-F synthase (EC 1.1.1.188) [Homo sapiens AKR1C3]; glucuronate reductase (EC 1.1.1.19) [Homo sapiens AKR1A1; Mus musculus Akr1a1]; alcohol dehydrogenase (NADP+) (EC 1.1.1.2) [Homo sapiens AKR1A1, AKR7A3; Mus musculus Akr1a1; Saccharomyces cerevisiae S288C ADH6, ADH7, YPR1; Escherichia coli K-12 ahr, dkgA, dkgB, gpr, yahK, yeaE, yqhD]; aldose reductase (EC 1.1.1.21) [Homo sapiens AKR1B1; Mus musculus Akr1b7, Akr1b8, Akr1b1; Saccharomyces cerevisiae S288C GRE3]; sorbose reductase (EC 1.1.1.289); D-xylose reductase [NAD(P)H] (EC 1.1.1.307); D-xylose reductase (NADH) (EC 1.1.1.430) [Saccharomyces cerevisiae S288C GRE3]; D-xylose reductase (NADPH) (EC 1.1.1.431) [Saccharomyces cerevisiae S288C GRE3]; glycerol dehydrogenase (NADP+) (EC 1.1.1.72)
   note: Xylose reductase catalyses the initial reaction in the xylose utilisation pathway, the NAD(P)H dependent reduction of xylose to xylitol.; natural substrates
   ids: KEGG R01431; MetaCyc RXN-11315,RXN-8773; SABIO-RK 14993,1616; BRENDA BR49152
8. D-arabinitol + NAD+ = D-xylulose + NADH + H+
   enzyme: L-xylulose reductase (EC 1.1.1.10) [Homo sapiens DCXR; Mus musculus Dcxr]; D-arabinitol 4-dehydrogenase (EC 1.1.1.11); L-iditol 2-dehydrogenase (EC 1.1.1.14) [Homo sapiens SORD; Mus musculus Sord; Bacillus subtilis subsp. subtilis str. 168 gutB]; D-arabinitol dehydrogenase (NADP+) (EC 1.1.1.287); ribitol 2-dehydrogenase (EC 1.1.1.56) [Homo sapiens SORD; Arabidopsis thaliana SDH]; mannitol 2-dehydrogenase (EC 1.1.1.67) [Saccharomyces cerevisiae S288C DSF1, MAN2]
   note: natural substrates
   ids: KEGG R05604; MetaCyc D-ARABINITOL-4-DEHYDROGENASE-RXN; BRENDA BR29175
9. D-arabinitol + NADP+ = D-xylulose + NADPH + H+
   enzyme: D-arabinitol 4-dehydrogenase (EC 1.1.1.11); L-iditol 2-dehydrogenase (EC 1.1.1.14) [Homo sapiens SORD; Mus musculus Sord; Bacillus subtilis subsp. subtilis str. 168 gutB]; D-arabinitol dehydrogenase (NADP+) (EC 1.1.1.287)
   note: natural substrates
   ids: KEGG R07143; MetaCyc RXN-7971; SABIO-RK 6502; BRENDA BR48609
10. D-arabinitol + NADP+ = D-ribulose + NADPH + H+
   enzyme: D-arabinitol dehydrogenase (NADP+) (EC 1.1.1.287)
   note: natural substrates
   ids: KEGG R07144; MetaCyc RXN-7972; SABIO-RK 6500; BRENDA BR48610
11. D-arabinitol + NAD+ = D-ribulose + NADH + H+
   enzyme: L-xylulose reductase (EC 1.1.1.10) [Homo sapiens DCXR; Mus musculus Dcxr]; D-arabinitol 4-dehydrogenase (EC 1.1.1.11); L-iditol 2-dehydrogenase (EC 1.1.1.14) [Homo sapiens SORD; Mus musculus Sord; Bacillus subtilis subsp. subtilis str. 168 gutB]; D-arabinitol 2-dehydrogenase (EC 1.1.1.250)
   note: natural substrates
   ids: KEGG R07134; MetaCyc 1.1.1.250-RXN; SABIO-RK 9053; BRENDA BR919
12. L-arabinitol + NAD+ = L-xylulose + NADH + H+
   enzyme: L-arabinitol 4-dehydrogenase (EC 1.1.1.12); galactitol 2-dehydrogenase (EC 1.1.1.16); ribitol 2-dehydrogenase (EC 1.1.1.56) [Homo sapiens SORD; Arabidopsis thaliana SDH]; D-xylulose reductase (EC 1.1.1.9) [Homo sapiens SORD; Mus musculus Sord; Saccharomyces cerevisiae S288C SOR1, SOR2, XYL2; Arabidopsis thaliana SDH; Bacillus subtilis subsp. subtilis str. 168 gutB]
   note: natural substrates
   ids: KEGG R01903; MetaCyc L-ARABINITOL-4-DEHYDROGENASE-RXN; SABIO-RK 1958; BRENDA BR29185
13. L-arabinitol + NAD+ = L-ribulose + NADH + H+
   enzyme: L-arabinitol 2-dehydrogenase (EC 1.1.1.13); L-iditol 2-dehydrogenase (EC 1.1.1.14) [Homo sapiens SORD; Mus musculus Sord; Bacillus subtilis subsp. subtilis str. 168 gutB]; galactitol 2-dehydrogenase (EC 1.1.1.16)
   note: natural substrates
   ids: KEGG R02441; MetaCyc 1.1.1.13-RXN; SABIO-RK 2375; BRENDA BR29196
14. D-ribitol 5-phosphate + NADP+ = D-ribulose 5-phosphate + NADPH + H+
   enzyme: ribitol-5-phosphate 2-dehydrogenase (EC 1.1.1.137); ribitol-5-phosphate 2-dehydrogenase (NADP+) (EC 1.1.1.405)
   note: NAD+ (see R01524); natural substrates
   ids: KEGG R01525; MetaCyc RIBITOL-5-PHOSPHATE-2-DEHYDROGENASE-RXN,RXN-18411; SABIO-RK 1694; BRENDA BR29203
15. D-ribitol 5-phosphate + NAD+ = D-ribulose 5-phosphate + NADH + H+
   enzyme: ribitol-5-phosphate 2-dehydrogenase (EC 1.1.1.137)
   note: NADP+ (see R01525); natural substrates
   ids: KEGG R01524; MetaCyc RXN-18411_WOP,RXN-23384; SABIO-RK 1693; BRENDA BR29203_WOP
16. CTP + D-ribitol 5-phosphate = diphosphate + CDP-ribitol
   enzyme: D-ribitol-5-phosphate cytidylyltransferase (EC 2.7.7.40) [Homo sapiens CRPPA; Mus musculus Crppa]
   note: natural substrates
   ids: KEGG R02921; MetaCyc 2.7.7.40-RXN; SABIO-RK 2780; BRENDA BR48082
17. UDP-alpha-D-glucose + 2 NAD+ + H2O = UDP-alpha-D-glucuronate + 2 NADH + 2 H+
   enzyme: UDP-glucose 6-dehydrogenase (EC 1.1.1.22) [Homo sapiens UGDH; Mus musculus Ugdh; Escherichia coli K-12 ugd; Arabidopsis thaliana UGD1, UGD2, UGD3, UGD4; Bacillus subtilis subsp. subtilis str. 168 tuaD, ytcA, ywqF]
   note: natural substrates
   ids: KEGG R00286; MetaCyc UGD-RXN; SABIO-RK 784,8582; BRENDA BR29260
18. L-gulonate + NAD+ = 3-dehydro-L-gulonate + NADH + H+
   enzyme: L-gulonate 3-dehydrogenase (EC 1.1.1.45) [Homo sapiens CRYL1; Mus musculus Cryl1]
   note: natural substrates
   ids: KEGG R02640; MetaCyc L-GULONATE-3-DEHYDROGENASE-RXN; SABIO-RK 2539; BRENDA BR29308
19. L-gulonate + NADP+ = D-glucuronate + NADPH + H+
   enzyme: glucuronate reductase (EC 1.1.1.19) [Homo sapiens AKR1A1; Mus musculus Akr1a1]; alcohol dehydrogenase (NADP+) (EC 1.1.1.2) [Homo sapiens AKR1A1, AKR7A3; Mus musculus Akr1a1; Saccharomyces cerevisiae S288C ADH6, ADH7, YPR1; Escherichia coli K-12 ahr, dkgA, dkgB, gpr, yahK, yeaE, yqhD]; glucuronolactone reductase (EC 1.1.1.20) [Homo sapiens AKR1A1; Mus musculus Akr1a1]; uronate dehydrogenase (EC 1.1.1.203); aldose reductase (EC 1.1.1.21) [Homo sapiens AKR1B1; Mus musculus Akr1b7, Akr1b8, Akr1b1; Saccharomyces cerevisiae S288C GRE3]
   note: natural substrates
   ids: KEGG R01481; SABIO-RK 11210; BRENDA BR29243
20. ribitol + NAD+ = D-ribulose + NADH + H+
   enzyme: apiose 1-reductase (EC 1.1.1.114); L-iditol 2-dehydrogenase (EC 1.1.1.14) [Homo sapiens SORD; Mus musculus Sord; Bacillus subtilis subsp. subtilis str. 168 gutB]; D-arabinitol dehydrogenase (NADP+) (EC 1.1.1.287); ribitol 2-dehydrogenase (EC 1.1.1.56) [Homo sapiens SORD; Arabidopsis thaliana SDH]; D-xylulose reductase (EC 1.1.1.9) [Homo sapiens SORD; Mus musculus Sord; Saccharomyces cerevisiae S288C SOR1, SOR2, XYL2; Arabidopsis thaliana SDH; Bacillus subtilis subsp. subtilis str. 168 gutB]
   note: natural substrates
   ids: KEGG R01895; MetaCyc RIBITOL-2-DEHYDROGENASE-RXN; SABIO-RK 1953; BRENDA BR29319
21. ribitol + ferricytochrome c = D-ribulose + ferrocytochrome c
   enzyme: mannitol dehydrogenase (cytochrome) (EC 1.1.2.2)
   note: natural substrates, protein
   ids: KEGG R01892; BRENDA BS451121
22. D-mannonate + NAD+ = D-fructuronate + NADH + H+
   enzyme: fructuronate reductase (EC 1.1.1.57) [Escherichia coli K-12 uxuB]
   note: natural substrates
   ids: KEGG R02454; MetaCyc MANNONOXIDOREDUCT-RXN; BRENDA BR29320
23. D-Mannonate = 2-dehydro-3-deoxy-D-gluconate + H2O
   enzyme: L-fuconate dehydratase (EC 4.2.1.68) [Homo sapiens ENOSF1]; mannonate dehydratase (EC 4.2.1.8) [Escherichia coli K-12 uxuA; Bacillus subtilis subsp. subtilis str. 168 uxuA]
   note: natural substrates
   ids: KEGG R05606; MetaCyc MANNONDEHYDRAT-RXN; BRENDA BR457
24. D-altronate + NAD+ = D-tagaturonate + NADH + H+
   enzyme: fructuronate reductase (EC 1.1.1.57) [Escherichia coli K-12 uxuB]; tagaturonate reductase (EC 1.1.1.58) [Escherichia coli K-12 uxaB; Bacillus subtilis subsp. subtilis str. 168 uxaB]
   note: natural substrates
   ids: KEGG R02555; MetaCyc ALTRO-OXIDOREDUCT-RXN; BRENDA BR29321
25. D-altronate = 2-dehydro-3-deoxy-D-gluconate + H2O
   enzyme: L-fuconate dehydratase (EC 4.2.1.68) [Homo sapiens ENOSF1]; altronate dehydratase (EC 4.2.1.7) [Escherichia coli K-12 uxaA; Bacillus subtilis subsp. subtilis str. 168 uxaA]
   note: natural substrates
   ids: KEGG R01540; MetaCyc ALTRODEHYDRAT-RXN; SABIO-RK 1704; BRENDA BR3405
26. 4-(4-deoxy-alpha-D-galact-4-enuronosyl)-D-galacturonate = 2 5-dehydro-4-deoxy-D-glucuronate
   enzyme: oligogalacturonide lyase (EC 4.2.2.6)
   note: natural substrates
   ids: KEGG R04382,R06249; MetaCyc OLIGOGALACTURONIDE-LYASE-RXN; BRENDA BR3413
27. 2-Dehydro-3-deoxy-D-pentonate = pyruvate + glycolaldehyde
   enzyme: 2-dehydro-3-deoxy-L-pentonate aldolase (EC 4.1.2.18); 2-dehydro-3-deoxy-D-pentonate aldolase (EC 4.1.2.28) [Escherichia coli K-12 yagE, yjhH]; L-threo-3-deoxy-hexylosonate aldolase (EC 4.1.2.54); 2-dehydro-3-deoxy-phosphogluconate/2-dehydro-3-deoxy-6-phosphogalactonate aldolase (EC 4.1.2.55); 4-hydroxy-2-oxovalerate aldolase (EC 4.1.3.39) [Escherichia coli K-12 mhpE]
   note: natural substrates
   ids: KEGG R01782; MetaCyc 4.1.2.28-RXN; SABIO-RK 15398,1875; BRENDA BR360
28. UTP + alpha-D-glucose 1-phosphate = diphosphate + UDP-glucose
   enzyme: UDP-N-acetylglucosamine diphosphorylase (EC 2.7.7.23) [Homo sapiens UAP1; Mus musculus Uap1; Saccharomyces cerevisiae S288C QRI1; Escherichia coli K-12 glmU; Arabidopsis thaliana GLCNAC1PUT1, GLCNAC1PUT2; Bacillus subtilis subsp. subtilis str. 168 glmU]; glucose-1-phosphate thymidylyltransferase (EC 2.7.7.24) [Escherichia coli K-12 rfbA, rffH; Bacillus subtilis subsp. subtilis str. 168 rmlA]; nucleoside-triphosphate-aldose-1-phosphate nucleotidyltransferase (EC 2.7.7.28); glucose-1-phosphate cytidylyltransferase (EC 2.7.7.33) [Bacillus subtilis subsp. subtilis str. 168 yfnH]; glucuronate-1-phosphate uridylyltransferase (EC 2.7.7.44); UTP-monosaccharide-1-phosphate uridylyltransferase (EC 2.7.7.64) [Arabidopsis thaliana USP]; UDP-N-acetylgalactosamine diphosphorylase (EC 2.7.7.83) [Homo sapiens UAP1; Mus musculus Uap1; Arabidopsis thaliana GLCNAC1PUT1, GLCNAC1PUT2]; UTP-glucose-1-phosphate uridylyltransferase (EC 2.7.7.9) [Homo sapiens UGP2; Mus musculus Ugp2; Saccharomyces cerevisiae S288C UGP1, YHL012W; Escherichia coli K-12 galF, galU; Arabidopsis thaliana GLCNAC1PUT2, UGP1, UGP2, UGP3; Bacillus subtilis subsp. subtilis str. 168 gtaB, yngB, ytdA]
   note: UDP-sugar pyrophosphorylase; natural substrates
   ids: KEGG R00289,R08845; MetaCyc GLUC1PURIDYLTRANS-RXN; SABIO-RK 68,8973; BRENDA BR47905,BR48768,BS383404
29. UTP + 1-phospho-alpha-D-glucuronate = diphosphate + UDP-alpha-D-glucuronate
   enzyme: glucuronate-1-phosphate uridylyltransferase (EC 2.7.7.44); UTP-monosaccharide-1-phosphate uridylyltransferase (EC 2.7.7.64) [Arabidopsis thaliana USP]
   note: natural substrates
   ids: KEGG R01381; MetaCyc 2.7.7.44-RXN; SABIO-RK 1582; BRENDA BR48084,BS359895
30. D-xylono-1,4-lactone + H2O = D-xylonate
   enzyme: L-arabinonolactonase (EC 3.1.1.15); xylono-1,4-lactonase (EC 3.1.1.68)
   note: natural substrates
   ids: KEGG R02428; MetaCyc RXN-19753; BRENDA BR47929
31. L-lyxose = L-xylulose
   enzyme:  (EC 5.1.3);  (EC 5.3.1); L-rhamnose isomerase (EC 5.3.1.14) [Escherichia coli K-12 rhaA; Bacillus subtilis subsp. subtilis str. 168 rhaA]; D-lyxose ketol-isomerase (EC 5.3.1.15) [Bacillus subtilis subsp. subtilis str. 168 ydaE]; D-arabinose isomerase (EC 5.3.1.3) [Escherichia coli K-12 fucI]; ribose-5-phosphate isomerase (EC 5.3.1.6) [Homo sapiens RPIA; Mus musculus Rpia; Saccharomyces cerevisiae S288C RKI1; Escherichia coli K-12 rpiA, rpiB; Arabidopsis thaliana RPI1, RPI2, RPI3, RPI4]; mannose-6-phosphate isomerase (EC 5.3.1.8) [Homo sapiens MPI; Mus musculus Mpi; Saccharomyces cerevisiae S288C PMI40; Escherichia coli K-12 manA; Arabidopsis thaliana PMI1, PMI2; Bacillus subtilis subsp. subtilis str. 168 manA, gmuF, yvyI]
   note: natural substrates
   ids: KEGG R01906; MetaCyc LYXISOM-RXN; SABIO-RK 1961; BRENDA BS1022
32. L-arabinose + NADPH = L-arabitol + NADP+
   enzyme:  (EC 1.1.1); alcohol dehydrogenase (NADP+) (EC 1.1.1.2) [Homo sapiens AKR1A1, AKR7A3; Mus musculus Akr1a1; Saccharomyces cerevisiae S288C ADH6, ADH7, YPR1; Escherichia coli K-12 ahr, dkgA, dkgB, gpr, yahK, yeaE, yqhD]; aldose reductase (EC 1.1.1.21) [Homo sapiens AKR1B1; Mus musculus Akr1b7, Akr1b8, Akr1b1; Saccharomyces cerevisiae S288C GRE3]; D-xylose reductase [NAD(P)H] (EC 1.1.1.307); D-xylose reductase (NADPH) (EC 1.1.1.431) [Saccharomyces cerevisiae S288C GRE3]
   note: NAD+ (see R01758); natural substrates
   ids: KEGG R01759; MetaCyc RXN-8772; SABIO-RK 1858; BRENDA BS187754
33. L-arabinose + NADH = L-arabitol + NAD+
   enzyme:  (EC 1.1.1); L-iditol 2-dehydrogenase (EC 1.1.1.14) [Homo sapiens SORD; Mus musculus Sord; Bacillus subtilis subsp. subtilis str. 168 gutB]; aldose reductase (EC 1.1.1.21) [Homo sapiens AKR1B1; Mus musculus Akr1b7, Akr1b8, Akr1b1; Saccharomyces cerevisiae S288C GRE3]; mannitol dehydrogenase (EC 1.1.1.255); D-xylose reductase (NADH) (EC 1.1.1.430) [Saccharomyces cerevisiae S288C GRE3]
   note: NADP+ (see R01759); natural substrates
   ids: KEGG R01758; MetaCyc RXN-14102; SABIO-RK 1857; BRENDA BS187754_WOP
34. D-Arabinose = D-ribulose
   enzyme: D-arabinose isomerase (EC 5.3.1.3) [Escherichia coli K-12 fucI]
   note: natural substrates
   ids: KEGG R01577; MetaCyc DARABISOM-RXN; BRENDA BR234
35. a beta-D-glucuronoside + H2O = D-glucuronate + an alcohol
   enzyme: beta-glucuronidase (EC 3.2.1.31) [Homo sapiens GUSB, KL; Mus musculus Gusb, Kl; Escherichia coli K-12 uidA]
   note: general reaction; natural substrates
   ids: KEGG R01478; MetaCyc BETA-GLUCURONID-RXN; BRENDA BR2733
36. Glycerone phosphate + glycolaldehyde = L-Xylulose 1-phosphate
   enzyme: rhamnulose-1-phosphate aldolase (EC 4.1.2.19) [Escherichia coli K-12 rhaD]
   note: natural substrates
   ids: KEGG R01785; BRENDA BS1708
37. UDP-glucuronate + ROH <=> UDP + beta-D-Glucuronoside
   enzyme: glucuronosyltransferase (EC 2.4.1.17) [Homo sapiens UGT1A10, UGT1A1, UGT1A3, UGT1A4, UGT1A5, UGT1A6, UGT1A7, UGT1A8, UGT1A9, UGT2A1, UGT2A2, UGT2A3; Mus musculus Ugt1a1, Ugt1a2, Ugt1a6, Ugt1a7, Ugt1a9, Ugt2a1, Ugt2a2, Ugt2a3, Ugt2b17; Arabidopsis thaliana IPUT1]
   note: natural substrates
   ids: KEGG R01383
38. Pectate + H2O <=> D-Galacturonate + Pectate
   enzyme: galacturonan 1,4-alpha-galacturonidase (EC 3.2.1.67) [Arabidopsis thaliana PGA3, At3g07850; Bacillus subtilis subsp. subtilis str. 168 lplD]; endo-polygalacturonase (EC 3.2.1.15) [Saccharomyces cerevisiae S288C PGU1; Arabidopsis thaliana ADPG1, ADPG2, At3g15720, At1g48100, At1g80170, At2g43860, QRT2, QRT3]
   note: natural substrates
   ids: KEGG R01982
39. Pectate + H2O <=> Digalacturonate + Pectate
   enzyme: endo-polygalacturonase (EC 3.2.1.15) [Saccharomyces cerevisiae S288C PGU1; Arabidopsis thaliana ADPG1, ADPG2, At3g15720, At1g48100, At1g80170, At2g43860, QRT2, QRT3]; exo-poly-alpha-digalacturonosidase (EC 3.2.1.82)
   note: natural substrates
   ids: KEGG R02360
40. Pectate <=> 4-(4-Deoxy-alpha-D-gluc-4-enuronosyl)-D-galacturonate + Pectate
   enzyme: pectate lyase (EC 4.2.2.2) [Arabidopsis thaliana At3g24670, At3g27400, At3g53190, PMR6, At4g13210, At4g13710, At4g22080, At4g22090, At4g24780, At5g15110, At1g04680, At5g48900; Bacillus subtilis subsp. subtilis str. 168 pelC, pel]; pectate disaccharide-lyase (EC 4.2.2.9)
   note: natural substrates
   ids: KEGG R02361
41. ATP + D-xylulose = ADP + D-xylulose 5-phosphate
   enzyme: ribulokinase (EC 2.7.1.16) [Escherichia coli K-12 araB; Bacillus subtilis subsp. subtilis str. 168 araB]; xylulokinase (EC 2.7.1.17) [Homo sapiens XYLB; Mus musculus Xylb; Saccharomyces cerevisiae S288C XKS1; Escherichia coli K-12 xylB; Arabidopsis thaliana XK2; Bacillus subtilis subsp. subtilis str. 168 xylB]
   note: natural substrates
   ids: KEGG R01639; MetaCyc XYLULOKIN-RXN; SABIO-RK 1779; BRENDA BR48062
42. ATP + L-ribulose = ADP + L-ribulose 5-phosphate
   enzyme: ribulokinase (EC 2.7.1.16) [Escherichia coli K-12 araB; Bacillus subtilis subsp. subtilis str. 168 araB]; xylulokinase (EC 2.7.1.17) [Homo sapiens XYLB; Mus musculus Xylb; Saccharomyces cerevisiae S288C XKS1; Escherichia coli K-12 xylB; Arabidopsis thaliana XK2; Bacillus subtilis subsp. subtilis str. 168 xylB]; D-ribulokinase (EC 2.7.1.47) [Homo sapiens FGGY; Mus musculus Fggy; Saccharomyces cerevisiae S288C YDR109C; Arabidopsis thaliana XK1]
   note: natural substrates
   ids: KEGG R02439; MetaCyc RXN0-5116; BRENDA BS357306
43. ATP + L-xylulose = ADP + L-xylulose 5-phosphate
   enzyme: ribulokinase (EC 2.7.1.16) [Escherichia coli K-12 araB; Bacillus subtilis subsp. subtilis str. 168 araB]; L-xylulokinase (EC 2.7.1.53) [Escherichia coli K-12 lyx]
   note: natural substrates
   ids: KEGG R01901; MetaCyc LYXK-RXN; BRENDA BR47424
44. ATP + L-xylulose = ADP + L-xylulose 1-phosphate
   enzyme: rhamnulokinase (EC 2.7.1.5) [Escherichia coli K-12 rhaB; Bacillus subtilis subsp. subtilis str. 168 rhaB]
   note: natural substrates
   ids: KEGG R01902; BRENDA BS357629
45. D-xylose + NAD+ = D-xylonolactone + NADH + H+
   enzyme: aldose 1-dehydrogenase (NAD+) (EC 1.1.1.121); D-threo-aldose 1-dehydrogenase (EC 1.1.1.122) [Homo sapiens HSD17B14; Mus musculus Hsd17b14]; D-xylose 1-dehydrogenase (EC 1.1.1.175); D-xylose 1-dehydrogenase (NADP+, D-xylono-1,5-lactone-forming) (EC 1.1.1.179) [Homo sapiens DHDH; Mus musculus Dhdh]; inositol 2-dehydrogenase (EC 1.1.1.18) [Bacillus subtilis subsp. subtilis str. 168 iolG]; aldose 1-dehydrogenase [NAD(P)+] (EC 1.1.1.359); L-arabinose 1-dehydrogenase [NAD(P)+] (EC 1.1.1.376); D-xylose 1-dehydrogenase (NADP+, D-xylono-1,4-lactone-forming) (EC 1.1.1.424); glucose 1-dehydrogenase [NAD(P)+] (EC 1.1.1.47) [Homo sapiens H6PD; Mus musculus H6pd; Escherichia coli K-12 ygfF; Bacillus subtilis subsp. subtilis str. 168 ycdF, gdh]
   note: natural substrates
   ids: KEGG R01429; MetaCyc D-XYLOSE-1-DEHYDROGENASE-RXN,RXN-14641_WOP; SABIO-RK 1614; BRENDA BR29235,BS451059
46. D-xylose + NADP+ = D-xylono-1,5-lactone + NADPH + H+
   enzyme: D-xylose 1-dehydrogenase (NADP+, D-xylono-1,5-lactone-forming) (EC 1.1.1.179) [Homo sapiens DHDH; Mus musculus Dhdh]; aldose 1-dehydrogenase [NAD(P)+] (EC 1.1.1.359); L-arabinose 1-dehydrogenase [NAD(P)+] (EC 1.1.1.376); D-arabinose 1-dehydrogenase (NADP+) (EC 1.1.1.427); glucose 1-dehydrogenase [NAD(P)+] (EC 1.1.1.47) [Homo sapiens H6PD; Mus musculus H6pd; Escherichia coli K-12 ygfF; Bacillus subtilis subsp. subtilis str. 168 ycdF, gdh]
   note: natural substrates
   ids: KEGG R01430; MetaCyc D-XYLOSE-1-DEHYDROGENASE-NADP+-RXN,RXN-14641; SABIO-RK 1615; BRENDA BR29238
47. D-Xylose = D-Xylulose
   enzyme: galactose-6-phosphate isomerase (EC 5.3.1.26); D-arabinose isomerase (EC 5.3.1.3) [Escherichia coli K-12 fucI]; L-arabinose isomerase (EC 5.3.1.4) [Escherichia coli K-12 araA; Bacillus subtilis subsp. subtilis str. 168 araA]; xylose isomerase (EC 5.3.1.5) [Escherichia coli K-12 xylA; Arabidopsis thaliana XYLA; Bacillus subtilis subsp. subtilis str. 168 xylA]
   note: natural substrates
   ids: KEGG R01432; BRENDA BS1054
48. ATP + D-ribulose = ADP + D-ribulose 5-phosphate
   enzyme: ribulokinase (EC 2.7.1.16) [Escherichia coli K-12 araB; Bacillus subtilis subsp. subtilis str. 168 araB]; D-ribulokinase (EC 2.7.1.47) [Homo sapiens FGGY; Mus musculus Fggy; Saccharomyces cerevisiae S288C YDR109C; Arabidopsis thaliana XK1]
   note: natural substrates
   ids: KEGG R01526; MetaCyc D-RIBULOKIN-RXN; BRENDA BR47781
49. D-ribulose 5-phosphate = D-xylulose 5-phosphate
   enzyme: ribulose-phosphate 3-epimerase (EC 5.1.3.1) [Homo sapiens RPEL1, RPE; Mus musculus Rpe; Saccharomyces cerevisiae S288C RPE1; Escherichia coli K-12 rpe; Arabidopsis thaliana RPE; Bacillus subtilis subsp. subtilis str. 168 rpe]; D-erythrulose 4-phosphate isomerase (EC 5.3.1.34)
   note: natural substrates
   ids: KEGG R01529; MetaCyc RIBULP3EPIM-RXN; SABIO-RK 62; BRENDA BR184
50. 3-dehydro-L-gulonate + NADP+ = (4R,5S)-4,5,6-trihydroxy-2,3-dioxohexanoate + NADPH + H+
   enzyme: 3-dehydro-L-gulonate 2-dehydrogenase (EC 1.1.1.130) [Escherichia coli K-12 dlgD]
   note: NAD+ (see R02637); natural substrates
   ids: KEGG R02639; MetaCyc 3-DEHYDRO-L-GULONATE-2-DEHYDROGENASE-RXN; BRENDA BR29197
51. 3-dehydro-L-gulonate + NAD+ = (4R,5S)-4,5,6-trihydroxy-2,3-dioxohexanoate + NADH + H+
   enzyme: 3-dehydro-L-gulonate 2-dehydrogenase (EC 1.1.1.130) [Escherichia coli K-12 dlgD]
   note: NADP+ (see R02639); natural substrates
   ids: KEGG R02637; MetaCyc 3-DEHYDRO-L-GULONATE-2-DEHYDROGENASE-RXN_WOP,RXN0-703; BRENDA BR29197_WOP
52. 3-dehydro-L-gulonate = L-xylulose + CO2
   enzyme: dehydro-L-gulonate decarboxylase (EC 4.1.1.34) [Homo sapiens BKGD; Mus musculus Bkgd]
   note: natural substrates
   ids: KEGG R01905; MetaCyc DEHYDRO-L-GULONATE-DECARBOXYLASE-RXN; BRENDA BR293
53. 3-Dehydro-L-gulonate + ATP <=> 3-Dehydro-L-gulonate 6-phosphate + ADP
   enzyme: L-xylulokinase (EC 2.7.1.53) [Escherichia coli K-12 lyx]; no enzyme assigned
   note: natural substrates
   ids: KEGG R07127; MetaCyc RXN0-704
54. D-Glucuronate = D-fructuronate
   enzyme: glucuronate isomerase (EC 5.3.1.12) [Escherichia coli K-12 uxaC; Bacillus subtilis subsp. subtilis str. 168 uxaC]
   note: natural substrates
   ids: KEGG R01482; BRENDA BR221
55. ATP + D-glucuronate = ADP + 1-phospho-alpha-D-glucuronate
   enzyme: glucuronokinase (EC 2.7.1.43) [Arabidopsis thaliana GLCAK1, GLCAK2]
   note: natural substrates
   ids: KEGG R01476; MetaCyc GLUCURONOKINASE-RXN; BRENDA BR47426,BS353974
56. 2-dehydro-3-deoxy-D-gluconate + NAD+ = (4S)-4,6-dihydroxy-2,5-dioxohexanoate + NADH + H+
   enzyme: 2-deoxy-D-gluconate 3-dehydrogenase (EC 1.1.1.125); 2-dehydro-3-deoxy-D-gluconate 5-dehydrogenase (EC 1.1.1.127) [Escherichia coli K-12 kduD; Bacillus subtilis subsp. subtilis str. 168 kduD]
   note: natural substrates
   ids: KEGG R01542; MetaCyc 1.1.1.127-RXN; BRENDA BR29193
57. 5-dehydro-4-deoxy-D-glucuronate = 3-deoxy-D-glycero-2,5-hexodiulosonate
   enzyme: 5-dehydro-4-deoxy-D-glucuronate isomerase (EC 5.3.1.17) [Escherichia coli K-12 kduI; Bacillus subtilis subsp. subtilis str. 168 kduI]
   note: natural substrates
   ids: KEGG R04383; MetaCyc 5.3.1.17-RXN; BRENDA BR226
58. D-xylonate = 2-dehydro-3-deoxy-D-arabinonate + H2O
   enzyme: xylonate dehydratase (EC 4.2.1.82) [Escherichia coli K-12 yagF, yjhG]
   note: natural substrates
   ids: KEGG R02429; MetaCyc XYLONATE-DEHYDRATASE-RXN; SABIO-RK 2364; BRENDA BR48370
59. D-Galacturonate = D-Tagaturonate
   enzyme: glucuronate isomerase (EC 5.3.1.12) [Escherichia coli K-12 uxaC; Bacillus subtilis subsp. subtilis str. 168 uxaC]
   note: natural substrates
   ids: KEGG R01983; BRENDA BS1018
60. D-galacturonate + NADPH + H+ = L-galactonate + NADP+
   enzyme:  (EC 1.1.1); glucuronate reductase (EC 1.1.1.19) [Homo sapiens AKR1A1; Mus musculus Akr1a1]; alcohol dehydrogenase (NADP+) (EC 1.1.1.2) [Homo sapiens AKR1A1, AKR7A3; Mus musculus Akr1a1; Saccharomyces cerevisiae S288C ADH6, ADH7, YPR1; Escherichia coli K-12 ahr, dkgA, dkgB, gpr, yahK, yeaE, yqhD]; uronate dehydrogenase (EC 1.1.1.203); aldose reductase (EC 1.1.1.21) [Homo sapiens AKR1B1; Mus musculus Akr1b7, Akr1b8, Akr1b1; Saccharomyces cerevisiae S288C GRE3]; D-galacturonate reductase (EC 1.1.1.365)
   note: natural substrates
   ids: KEGG R07676; SABIO-RK 10012; BRENDA BS424745
61. digalacturonate + H2O = 2 galacturonate
   enzyme: endo-polygalacturonase (EC 3.2.1.15) [Saccharomyces cerevisiae S288C PGU1; Arabidopsis thaliana ADPG1, ADPG2, At3g15720, At1g48100, At1g80170, At2g43860, QRT2, QRT3]; galacturonan 1,4-alpha-galacturonidase (EC 3.2.1.67) [Arabidopsis thaliana PGA3, At3g07850; Bacillus subtilis subsp. subtilis str. 168 lplD]
   note: natural substrates
   ids: KEGG R07413; MetaCyc RXN-19792; BRENDA BS411991
62. L-Ribulose 5-phosphate = D-xylulose 5-phosphate
   enzyme: L-ribulose-5-phosphate 4-epimerase (EC 5.1.3.4) [Escherichia coli K-12 araD, sgbE, ulaF; Bacillus subtilis subsp. subtilis str. 168 araD]
   note: natural substrates
   ids: KEGG R05850; MetaCyc RIBULPEPIM-RXN; SABIO-RK 67; BRENDA BR198
63. L-ribulose 5-phosphate = L-xylulose 5-phosphate
   enzyme: L-ribulose-5-phosphate 3-epimerase (EC 5.1.3.22) [Escherichia coli K-12 sgbU, ulaE]
   note: natural substrates
   ids: KEGG R03244; MetaCyc LXULRU5P-RXN; BRENDA BR48549
64. D-xylono-1,5-lactone + H2O = D-xylonate
   enzyme: xylono-1,5-lactonase (EC 3.1.1.110)
   note: natural substrates
   ids: KEGG R02427; MetaCyc RXN-12246; BRENDA BR52929
65. (4R,5S)-4,5,6-Trihydroxy-2,3-dioxohexanoate + H2O <=> L-Xylonate + CO2
   enzyme:  (EC 4.1.1)
   note: see R04784; natural substrates
   ids: KEGG R04515
66. (4R,5S)-4,5,6-Trihydroxy-2,3-dioxohexanoate + H2O <=> L-Lyxonate + CO2
   enzyme:  (EC 4.1.1)
   note: see R04515; natural substrates
   ids: KEGG R04784
67. 3-dehydro-L-gulonate 6-phosphate + H+ = L-xylulose 5-phosphate + CO2
   enzyme: 3-dehydro-L-gulonate-6-phosphate decarboxylase (EC 4.1.1.85) [Escherichia coli K-12 sgbH, ulaD]
   note: natural substrates
   ids: KEGG R07125; MetaCyc RXN0-705; SABIO-RK 7628; BRENDA BR48551
68. 2-dehydro-3-deoxy-D-arabinonate = 2,5-dioxopentanoate + H2O
   enzyme: 2-dehydro-3-deoxy-D-arabinonate dehydratase (EC 4.2.1.141)
   note: natural substrates
   ids: KEGG R09186; MetaCyc RXN-8777; BRENDA BR50477
69. 2,5-dioxopentanoate + NADP+ + H2O = 2-oxoglutarate + NADPH + H+
   enzyme: succinate-semialdehyde dehydrogenase [NAD(P)+] (EC 1.2.1.16) [Saccharomyces cerevisiae S288C UGA2; Escherichia coli K-12 sad]; succinate-semialdehyde dehydrogenase (NAD+) (EC 1.2.1.24) [Homo sapiens ALDH2, ALDH5A1; Mus musculus Aldh2, Aldh5a1; Escherichia coli K-12 puuC; Arabidopsis thaliana ALDH5F1]; 2,5-dioxovalerate dehydrogenase (EC 1.2.1.26) [Bacillus subtilis subsp. subtilis str. 168 gucD]; aldehyde dehydrogenase (NAD+) (EC 1.2.1.3) [Homo sapiens ALDH1A1, ALDH1B1, ALDH3A2, ALDH3B2, ALDH7A1, ALDH9A1, ALDH2; Mus musculus Aldh1a1, Aldh1a7, Aldh1b1, Aldh3a2, Aldh3b2, Aldh3b3, Aldh7a1, Aldh9a1, Aldh2; Saccharomyces cerevisiae S288C ALD2, ALD3, HFD1; Arabidopsis thaliana ALDH22A1, ALDH2B4, ALDH2B7, ALDH2C4, ALDH3F1, ALDH3H1, ALDH3I1, ALDH7B4; Bacillus subtilis subsp. subtilis str. 168 ywdH, aldX, dhaS, aldY]
   note: natural substrates
   ids: KEGG R00264; MetaCyc 25-DIOXOVALERATE-DEHYDROGENASE-RXN,RXN-8775; SABIO-RK 769; BRENDA BR29396
Gene names in square brackets are Swiss-Prot proteins with that EC number.

Pathway: Pentose and glucuronate interconversions (KEGG pathway; reactions matched in BKMS-react)